Organism: Mus musculus
Source: miRTarBase
Content: experimentally tested microRNA to target interactions; genes are those of the organism named

Weak evidence from HITS-CLIP聽, PMID 24038734 (2):
- Igfbp4 (insulin-like growth factor binding protein 4)
- Ptpn3 (protein tyrosine phosphatase, non-receptor type 3)

microRNA: hsa-miR-6815-5p
